Reaction: NAD+ + (-)-Shikimate <-> NADH + H+ + (-)-3-Dehydroshikimate (SABIO-RK)

Lactobacillus plantarum: hydroxycyclohexanecarboxylate dehydrogenase (EC 1.1.1.166). Source: A new nicotinamide-adenine dinucleotide-dependent hydroaromatic dehydrogenase of Lactobacillus plantarum and its role in formation of (minus)t-3,t-4-dihydroxycyclohexane-c-1-carboxylate (PMID 4375976).
  - NAD+ + (-)-Shikimate => H+ + (-)-3-Dehydroshikimate + NADH; pH 10, 25 °C; Km(NAD+) 0.00026 M, concentration(NAD+) 0.00125 M, Km((-)-Shikimate) 0.00075 M, concentration((-)-Shikimate) 0.0125 M